Automatic matches of the figure's words to Drosophila melanogaster gene names (unchecked): scrib, spz5, Toll-6, AP-2alpha, mib1, smo, dome, yki, sd
Automatic matches of the figure's words to Homo sapiens gene names (unchecked): SCRIB, MIB1, SMO

Caption: Adipose tissue-secreted Spz5 ligand binds to epithelial tumor cell Toll-6 receptors, triggering the ubiquitination and degradation of the endocytosis adaptor protein AP-2α through the E3 ligase Mib1. Consequently, impaired AP-2α leads to the accumulation of Smo on the cell membrane, resulting in abnormal activation of the Hedgehog (Hh) signaling pathway. This activated Hh signaling pathway, in turn, synergizes with the oncogenic Yki to promote tumor growth and invasion. Simultaneously, tumor-derived Unpaired ligands (Upds) activate the JAK-STAT pathway in the adipocytes, which subsequently induces Hippo pathway-dependent upregulation of Spz5. This positive feedback loop between the epithelial tumor and the adipose tissue, mediated by Upds and Spz5, collectively facilitates tumor progression
Paper: Adipose tissue-secreted Spz5 promotes distal tumor progression via Toll-6-mediated Hh pathway activation in Drosophila. Du Kong, et al. EMBO J. 2025 Aug;44(15). PMC12317064, F7
Pathway figure: Spz5-Toll-6 axis-mediated adipose-tumor crosstalk promotes tumor progression via Hedgehog pathway activation
